4-Oxoproline
KEGG compound C01877
Also called: 4-Oxo-L-proline

Properties:
Formula: C5H7NO3
Exact mass: 129.0426
Mol weight: 129.11

Reactions:
cis-4-Hydroxy-L-proline + NAD+ <=> 4-Oxoproline + NADH + H+ (R07146, EC 1.1.1.104)

Cross-references:
CAS: 4347-18-6
PubChem: 4991
PDB-CCD: DPL[PDBj]
NIKKAJI: J205.723I
